Organism: Burkholderia
Source: RegPrecise 3
Regulator type: RNA regulatory element
Genomes: Burkholderia mallei ATCC 23344 (1 genes); Burkholderia xenovorans LB400 (1 genes); Burkholderia vietnamiensis G4 (1 genes); Burkholderia pseudomallei K96243 (1 genes); Burkholderia cepacia AMMD (1 genes); Burkholderia phymatum STM815 (3 genes); Burkholderia sp. 383 (1 genes); Burkholderia glumae BGR1 (1 genes)

Regulated gene orthologs, most conserved first:
- ykkC (Quaternary ammonium compound-resistance protein sugE): 8 of 8 genomes (BMA1870, Bxe_A3247, Bcep1808_2367, BPSL1177, Bamb_2320, Bphy_2052, Bcep18194_A5609, bglu_1g26230)
- ucaA (Urea carboxylase (EC 6.3.4.6) # [Carbamoyl-phosphate synthase large chain (EC 6.3.5.5), ATP binding domain/Biotin carboxylase (EC 6.3.4.14)/Allophanate hydrolase 2 subunit 2 (EC 3.5.1.54)/Allophanate hydrolase 2 subunit 1 (EC 3.5.1.54)/Biotin carboxyl ...): 1 of 8 genomes (Bphy_3979)
- ucaB (Allophanate hydrolase (EC 3.5.1.54)): 1 of 8 genomes (Bphy_3980)

Regulog: mini-ykkC - Burkholderia
Biological process: Multidrug resistance
Regulator family: RF01068
